CTP biosynthesis via de novo pathway in Chloroflexus aurantiacus (strain ATCC 29364 / DSM 637 / Y-400-fl)

Class: Pyrimidine metabolism

Sub-pathway: CTP from UDP
Step 2 of 2: CTP synthase, gene pyrG (Chy400_1229), UniProt B9LB79, EC 6.3.4.2
  UTP + L-glutamine + ATP + H2O = CTP + L-glutamate + ADP + phosphate + 2 H(+) [RHEA:26426]
  L-glutamine + H2O = L-glutamate + NH4(+) [RHEA:15889]
  UTP + NH4(+) + ATP = CTP + ADP + phosphate + 2 H(+) [RHEA:16597]
  Regulation: Allosterically activated by GTP, when glutamine is the substrate; GTP has no effect on the reaction when ammonia is the substrate. The allosteric effector GTP functions by stabilizing the protein conformation that binds the tetrahedral intermediate(s) formed during glutamine hydrolysis. Inhibited by the product CTP, via allosteric rather than competitive inhibition.
  Evidence for the pathway: by sequence model
